Reaction: N-gamma-Acetyldiaminobutyrate <-> H2O + Ectoine (SABIO-RK)
Pathways: Glycine, Serine and Threonine metabolism; Metabolic pathways; Microbial metabolism in diverse environments
KEGG Reaction: R06979